A human disease entry

## Genes
APOE (apolipoprotein E)

The disease described above: Lipoprotein glomerulopathy
KEGG disease H00887
Category: Inherited metabolic disorder

Lipoprotein glomerulopathy is a rare hereditary disorder characterized by disturbed remnant lipoprotein catabolism and intravascular glomerular deposition of lipoprotein-containing thrombi. Patients usually present with proteinuria and hypertension, microhematuria is rare, and renal function becomes impaired. Rare mutations in apolipoprotein E (apoE) gene may contribute to the pathogenesis of the disease.

## Classification
Human diseases in ICD-11 classification > 21 Symptoms, signs or clinical findings, not elsewhere classified > Symptoms, signs or clinical findings of the genitourinary system > Clinical findings in specimens from the urinary system > MF82  Lipoprotein glomerulopathy

## Cross-references
ICD-11: MF82
MeSH: C567089
OMIM: 611771

## References
Tsimihodimos V and Elisaf M. Lipoprotein glomerulopathy. Curr Opin Lipidol 22:262-9 (2011) doi:10.1097/MOL.0b013e328345ebb0
Sam R et al. Lipoprotein glomerulopathy: a new apolipoprotein E mutation with enhanced glomerular binding. Am J Kidney Dis 47:539-48 (2006) doi:10.1053/j.ajkd.2005.12.031
Saito T et al. Impact of lipoprotein glomerulopathy on the relationship between lipids and renal diseases. Am J Kidney Dis 47:199-211 (2006) doi:10.1053/j.ajkd.2005.10.017
